alpha-D-Galactosyl-beta-D-galactosyldiacylglycerol
KEGG compound C04714
Also called: 1,3-Diacyl-2-O-(alpha-D-galactosyl(1->4)-O-beta-D-galactosyl)-sn-glycerol

## Properties
- Formula: C17H26O15R2

## Classification
- Lipids > GL  Glycerolipids > GL05 Glycosyldiradylglycerols > GL0501 Glycosyldiacylglycerols

## Cross-references
- PubChem: 7286
- ChEBI: 10239
